Data on one enzyme class from the literature (BRENDA)
Substrates and products in Pueraria montana var. lobata: S-adenosyl-L-methionine + 3'-hydroxydaidzein -> S-adenosyl-L-homocysteine + 3'-methoxydaidzein [Li 2016]; S-adenosyl-L-methionine + 3'-hydroxypuerarin -> S-adenosyl-L-homocysteine + 3'-methoxypuerarin [Li 2016]; S-adenosyl-L-methionine + luteolin -> S-adenosyl-L-homocysteine + chrysoeriol [Li 2016]; S-adenosyl-L-methionine + quercetin -> S-adenosyl-L-homocysteine + isorhamnetin [Li 2016]
Expression in Pueraria montana var. lobata: up-regulated (application of methyl jasmonate significantly increases transcript levels of OMT4 and biosynthesis of 3'-methoxydaidzein) [Li 2016]
Source tissue in Pueraria montana var. lobata: leaf (very poor expression) [Li 2016]; root (highest expression level) [Li 2016]; stem (very poor expression) [Li 2016]
Subunits in Pueraria montana var. lobata: x * 45000, SDS-PAGE, recombinant protein [Li 2016]
pH optimum in Pueraria montana var. lobata: 8 (assay at) [Li 2016]
Temperature optimum in Pueraria montana var. lobata: 37 °C (assay at) [Li 2016]
Cloning in Pueraria montana var. lobata: expression in Escherichia coli and Saccharomyces cerevisiae [Li 2016]

Enzyme: EC 2.1.1.B121: isoflavone 3'-O-methyltransferase.
Synonyms: OMT4
KEGG pathways: Biosynthesis of secondary metabolites; Flavone and flavonol biosynthesis
MetaCyc pathways: chrysoeriol biosynthesis; eupatolitin 3-O-glucoside biosynthesis; methylquercetin biosynthesis; phenylpropanoids methylation (ice plant); polymethylated quercetin biosynthesis; quercetin sulfate biosynthesis; tricin biosynthesis
Protein in Pueraria montana var. lobata: OMT4 (A0A1L1Z440) [Li 2016]
Names used in Pueraria montana var. lobata: OMT4 [Li 2016]

References:
[Li 2016] Li, J.; Li, C.; Gou, J.; Zhang, Y. Molecular cloning and functional characterization of a novel isoflavone 3'-O-methyltransferase from Pueraria lobata (2016), Front. Plant Sci., 7, 793 .